MNXR95659: Alpha ketoglutaratemalate transporter

Reaction: (S)-malate (MNXM1107192) [side 1] + 2-oxoglutarate (MNXM1368744) [side 2] = (S)-malate (MNXM1107192) [side 2] + 2-oxoglutarate (MNXM1368744) [side 1]
Mass and charge balanced. Transport between compartments.
Compounds:
- (S)-malate (MNXM1107192; chebi:15589), C4H4O5, charge -2, SMILES O=C([O-])C[C@H](O)C(=O)[O-]
- 2-oxoglutarate (MNXM1368744; chebi:16810), C5H4O5, charge -2, SMILES O=C([O-])CCC(=O)C(=O)[O-]

The same reaction in each source database:
- BiGG AKGMAL (Alpha ketoglutaratemalate transporter): L-Malate [cytosol] + 2-Oxoglutarate [extracellular] = 2-Oxoglutarate [cytosol] + L-Malate [extracellular]
- BiGG AKGMALth (AKG/malate antiport): L-Malate [cytosol] + 2-Oxoglutarate [chloroplast] = 2-Oxoglutarate [cytosol] + L-Malate [chloroplast]
- BiGG AKGMALtm (Dicarboxylate/tricarboxylate carrier (mal:akg), mitochondrial): 2-Oxoglutarate [cytosol] + L-Malate [mitochondrion] = L-Malate [cytosol] + 2-Oxoglutarate [mitochondrion]
- Rhea 71587: (S)-malate(in) + 2-oxoglutarate(out) = (S)-malate(out) + 2-oxoglutarate(in)
- ModelSEED rxn09699 (a-ketoglutarate/malate translocator, extracellular; TRANS-RXN4LZ-5.cd; U155; a-ketoglutarate/malate translocator; alpha-ketoglutarate/malate transporter): 2-Oxoglutarate [inside] + L-Malate [outside] = 2-Oxoglutarate [outside] + L-Malate [inside]
- ModelSEED rxn29237 (TRANS-RXN4LZ-5.cd; a-ketoglutarate/malate translocator; alpha-ketoglutarate/malate transporter): 2-Oxoglutarate [outside] + L-Malate [inside] = 2-Oxoglutarate [inside] + L-Malate [outside]
- ModelSEED rxn34087 (JM_Cre_713; TRANS-RXN4LZ-5.cd; a-ketoglutarate/malate translocator; alpha-ketoglutarate/malate transporter): 2-Oxoglutarate [outside] + L-Malate [inside] = 2-Oxoglutarate [inside] + L-Malate [outside]
- VMH AKGMAL: 2-Oxoglutarate [cytosol] + L-malate [extracellular] => 2-Oxoglutarate [extracellular] + L-malate [cytosol]
- VMH AKGMALtm: 2-Oxoglutarate [mitochondrion] + L-malate [cytosol] => 2-Oxoglutarate [cytosol] + L-malate [mitochondrion]
